L-asparagine biosynthesis in Bacillus anthracis (strain A0248)

Class: Amino-acid biosynthesis

Sub-pathway: L-asparagine from L-aspartate (ammonia route)
Step 1 of 1: Aspartate--ammonia ligase, gene asnA (BAA_1876), UniProt C3P6N8, EC 6.3.1.1
  L-aspartate + NH4(+) + ATP = L-asparagine + AMP + diphosphate + H(+) [RHEA:11372]
  Location: Cytoplasm
  Evidence for the pathway: by sequence model
